fluorotelomer alcohols
Rattus norvegicus, Comparative Toxicogenomics Database, MeSH C033729

Fluorotelomer alcohols results in increased expression of mRNA:
- Abcc3, Acat1, Acox1, Acsl1, Angptl4, Nqo1, Scd (PMID 38903859)
- Slc22a7 (PMID 21530637)

Fluorotelomer alcohols affects the expression of mRNA:
- Cyp7a1, G0s2, Igfbp1, Myc, Pck1, Tat (PMID 38903859)

Fluorotelomer alcohols results in decreased expression of mRNA:
- Abcg5, Cdkn1a, Cyp1a2, Igfbp3, Mfsd2a (PMID 38903859)
